TRM9 (SGD:S000004476)
Organism: Saccharomyces cerevisiae S288C
Type: Gene Ontology causal activity model

Annotated activities:
- TRM9 acts in regulation of translational elongation [mutant phenotype: PMID 27245397]
- TRM9 acts in tRNA wobble uridine modification [mutant phenotype: PMID 18755837]
- TRM9 acts in tRNA methylation [direct assay: PMID 14645538]
- TRM9 has tRNA (uridine) methyltransferase activity [direct assay: PMID 14645538]
Other statements:
- TRM9 (located in cytoplasm) [high throughput direct assay: PMID 14562095]
- TRM9 (located in nucleus) [direct assay: PMID 14645538]